MNXR195232: mono(ethylene terephthalate) hydrolase

Reaction: ethylene glycol + 4-[(2-hydroxyethoxy)carbonyl]benzoate = bis(2-hydroxyethyl) terephthalate + H2O
Not balanced or not checked.
EC numbers: 3.1.1.102 (mono(ethylene terephthalate) hydrolase)

The same reaction in each source database:
- Rhea 80759: bis(2-hydroxyethyl) terephthalate + H2O = 4-[(2-hydroxyethoxy)carbonyl]benzoate + ethylene glycol + H(+)
- SABIO-RK 15857: H2O + Bis(2-hydroxyethyl) terephthalate = Glycol + Mono(2-hydroxyethyl) terephthalate
